Mechanisms contributing to the repression of hepatic gluconeogenesis by Wnt signaling activation
Current understanding and dispute on the function of the Wnt signaling pathway effector TCF7L2 in hepatic gluconeogenesis. Tianru Jin. Genes Dis. 2016 Mar;3(1):48-55. PMC6147171, F3

Potential mechanisms contributing to the repression of hepatic gluconeogenesis by Wnt signaling activation. The gluconeogenic gene Pck-1 is utilized here for the illustration purpose. The elevation of plasma glucagon level during fasting leads to PKA activation and the stimulation of gluconeogenesis, with the participation of Pck-1 transactivators CREB, FoxO, CRTC2 and β-cat. Postprandial elevation of plasma insulin level leads to repressed hepatic gluconeogenesis, which is achieved by the inactivation of FoxO. In addition, insulin can simultaneously stimulate TCF7L2 expression and β-cat S675 phosphorylation. Thus, more β-cat molecules will team up with TCFs instead of with FoxOs, which finally contributes to the repression of Pck-1 and other gluconeogenic genes.

Text mining of the figure suggests these Homo sapiens genes: TCF7L2, CRTC2, PCK1
